EC 2.1.1.318: [trehalose-6-phosphate synthase]-L-cysteine S-methyltransferase (BRENDA)

Protein:
- I6WHP7; Saccharomyces cerevisiae [Sengupta 2014]

Natural substrates and products:
- S-adenosyl-L-methionine + [trehalose-6-phosphate synthase]-L-cysteine -> S-adenosyl-L-homocysteine + [trehalose-6-phosphate synthase]-S-methyl-L-cysteine (the enzyme performs S-methylation at cysteine residue regulating trehalose-6-phosphate synthase activity by 50%, which results in an increase of the intercellular stress sugar, trehalose. It contributes to stationary phase survival of Saccharomyces cerevisiae by elevating the levels of trehalose in the cell as it enters the stationary phase); Saccharomyces cerevisiae [Sengupta 2014]

Substrates and products:
- S-adenosyl-L-methionine + [albumin]-L-cysteine -> S-adenosyl-L-homocysteine + [albumin]-S-methyl-L-cysteine (in vitro, the activity of the purified enzyme predominantly corresponds with the cysteine content of the substrates and is not specific for trehalose-6-phosphate synthase); Saccharomyces cerevisiae [Sengupta 2014]
- S-adenosyl-L-methionine + [chymotrypsin]-L-cysteine -> S-adenosyl-L-homocysteine + [chymotrypsin]-S-methyl-L-cysteine; Saccharomyces cerevisiae [Sengupta 2014]
- S-adenosyl-L-methionine + [lipase]-L-cysteine -> S-adenosyl-L-homocysteine + [lipase]-S-methyl-L-cysteine; Saccharomyces cerevisiae [Sengupta 2014]
- S-adenosyl-L-methionine + [ovalbumin]-L-cysteine -> S-adenosyl-L-homocysteine + [ovalbumin]-S-methyl-L-cysteine; Saccharomyces cerevisiae [Sengupta 2014]
- S-adenosyl-L-methionine + [peroxidase]-L-cysteine -> S-adenosyl-L-homocysteine + [peroxidase]-S-methyl-L-cysteine; Saccharomyces cerevisiae [Sengupta 2014]
- S-adenosyl-L-methionine + [ribonuclease A]-L-cysteine -> S-adenosyl-L-homocysteine + [ribonuclease A]-S-methyl-L-cysteine; Saccharomyces cerevisiae [Sengupta 2014]
- S-adenosyl-L-methionine + [trehalose-6-phosphate synthase]-L-cysteine -> S-adenosyl-L-homocysteine + [trehalose-6-phosphate synthase]-S-methyl-L-cysteine; Saccharomyces cerevisiae [Sengupta 2014]

Metals and ions:
- ZnCl2 (5 mM, enhances activity 1.4fold); Saccharomyces cerevisiae [Sengupta 2014]

Activators (+):
- EDTA (2.5 mM, 1.3fold activation); Saccharomyces cerevisiae [Sengupta 2014]
- EGTA (2.5 mM, 1.3fold activation); Saccharomyces cerevisiae [Sengupta 2014]

Inhibitors (-):
- Citric acid (2.5 mM, 25% inhibition); Saccharomyces cerevisiae [Sengupta 2014]
- S-adenosyl-L-homocysteine (competitive); Saccharomyces cerevisiae [Sengupta 2014]
- Sodium azide (2.5 mM; 40% inhibition); Saccharomyces cerevisiae [Sengupta 2014]
- sulfosalicylic acid (2.5 mM, 35% inhibition); Saccharomyces cerevisiae [Sengupta 2014]

Ki:
- 0.0109 mM for S-adenosyl-L-homocysteine (37°C, pH not specified in the publication); Saccharomyces cerevisiae [Sengupta 2014]

KM:
- 0.00495 mM for S-adenosyl-L-methionine (37°C, pH not specified in the publication, native and cloned enzyme); Saccharomyces cerevisiae [Sengupta 2014]

kcat:
- 6.4 s-1 for S-adenosyl-L-methionine (37°C, pH not specified in the publication, native enzyme); Saccharomyces cerevisiae [Sengupta 2014]
- 7 s-1 for S-adenosyl-L-methionine (37°C, pH not specified in the publication, cloned enzyme); Saccharomyces cerevisiae [Sengupta 2014]

Function:
- malfunction (trehalose concentration is 0.93 mM/mg wet weight in the wild type strain as compared to 0.51 mMl/mg wetweight in the knock out mutant strains); Saccharomyces cerevisiae [Sengupta 2014]
- physiological function (methylation of trehalose-6-phosphate synthase results in enhanced activity and subsequently increased trehalose production in the cell as it enters the stationary phase); Saccharomyces cerevisiae [Sengupta 2014]

Subunits:
- monomer (1 * 14000, SDS-PAGE); Saccharomyces cerevisiae [Sengupta 2014]

Molecular weight:
- 14000 Da (non-denaturing PAGE); Saccharomyces cerevisiae [Sengupta 2014]

pH optimum:
- 7; Saccharomyces cerevisiae [Sengupta 2014]

Temperature optimum:
- 30 °C; Saccharomyces cerevisiae [Sengupta 2014]

pI:
- 6.82 (calculated from sequence); Saccharomyces cerevisiae [Sengupta 2014]

Cloning:
- expression in Escherichia coli; Saccharomyces cerevisiae [Sengupta 2014]

References:
[Sengupta 2014] Sengupta, S.; Banerjee, S.; Lahiri, S.; Dutta, T.; Dhar, T.K.; Ghosh, A.K. Purification, characterization, sequencing and molecular cloning of a novel cysteine methyltransferase that regulates trehalose-6-phosphate synthase from Saccharomyces cerevisiae (2014), Biochim. Biophys. Acta, 1840, 1861-1871.